Kcnq2 mouse PMID:28100740
Organism: Mus musculus
Type: Gene Ontology causal activity model

Activities:
1. activity of Kcnq2 [mutant phenotype: PMID 28100740]
   occurs in: pyramidal neuron [PMID 28100740]
   is causally upstream of or within neuronal action potential [mutant phenotype: PMID 28100740]

Gene products: Kcnq2